Reaction: 2,5-dihydro-5-oxofuran-2-acetate lyase (decyclizing)
KEGG reaction R03959

[Equation]
2,5-Dihydro-5-oxofuran-2-acetate <=> cis,cis-Muconate

[Compounds]
cis,cis-Muconate (C02480, C6H6O4)
2,5-Dihydro-5-oxofuran-2-acetate (C04105, C6H6O4)

[Substrate-product pairs]
cis,cis-Muconate / 2,5-Dihydro-5-oxofuran-2-acetate (RC01038)

[Enzymes]
muconate cycloisomerase (EC 5.5.1.1)
